Regulated entity: DNMT1/DNMT3B
Type: complex
Organism: Homo sapiens
Identifier: SIGNOR-C43
Members: DNMT1, DNMT3B

Curated causal relations that act on it:
1. DNMT1 (DNA (cytosine-5)-methyltransferase 1) is a component of DNMT1/DNMT3B (complex).
  Evidence (PMID 12145218; Homo sapiens): We show that the human de novo enzymes hdnmt3a and hdnmt3b form complexes with the major maintenance enzyme hdnmt1 /in vivo co-expression of hdnmt1 and hdnmt3a or hdnmt3b leads to methylation spreading in the genome, suggesting co-operation between de novo and maintenance enzymes during dna methylation
2. DNMT3B (DNA (cytosine-5)-methyltransferase 3B) is a component of DNMT1/DNMT3B (complex).
  Evidence (PMID 12145218; Homo sapiens): We show that the human de novo enzymes hdnmt3a and hdnmt3b form complexes with the major maintenance enzyme hdnmt1 /in vivo co-expression of hdnmt1 and hdnmt3a or hdnmt3b leads to methylation spreading in the genome, suggesting co-operation between de novo and maintenance enzymes during dna methylation